Bee Venoms
organism not stated, Comparative Toxicogenomics Database, MeSH D001514

Bee Venoms analog results in decreased expression of protein:
- IL1B, TNF (PMID 12785734)

Bee Venoms analog results in decreased activity of protein:
- PTGS2 (PMID 12785734)

Bee Venoms analog results in decreased expression of mRNA:
- PTGS2 (PMID 12785734)

Bee Venoms results in decreased susceptibility to protein:
- TGFB1 (PMID 20075187)
